tryptoquialanine biosynthesis

9 reactions in ModelSEED biochemistry, ordered through shared intermediates.

1. unnamed reaction (rxn40544): H2O + deoxynortryptoquialanone => H+ + (2R)-3-[(9S, 9aR)-9-hydroxy-2,2-dimethyl-3-oxo-1H, 2H, 3H, 9H, 9aH-imidazolidino[1,2-a] indol-9-yl]-2-(2-acetyl-4-oxo-3,4-dihydroquinazolin-3-yl) propanoate
2. unnamed reaction (rxn41697): ATP + 2-Aminoisobutyric acid + ACP <=> PPi + AMP + CPD-17882
3. unnamed reaction (rxn48513): H2O + ATP + fumiquinazoline F-indoline-3'-ol + CPD-17882 <=> PPi + AMP + 2 H+ + CPD-17883
4. unnamed reaction (rxn46351): CPD-17883 <=> ACP + 11',11'--dimethyl-2'-epi-fumiquinazoline A
5. unnamed reaction (rxn42795): NADPH + O2 + H+ + 11',11'--dimethyl-2'-epi-fumiquinazoline A => NADP + NH3 + (2R)-3-[(9S, 9aR)-9-hydroxy-2,2-dimethyl-3-oxo-1H, 2H, 3H, 9H, 9aH-imidazolidino[1,2-a] indol-9-yl]-2-(2-acetyl-4-oxo-3,4-dihydroquinazolin-3-yl) propanoate
6. unnamed reaction (rxn43904): O2 + H+ + NADH-P-OR-NOP + FQF <=> H2O + NAD-P-OR-NOP + fumiquinazoline F-indoline-3'-ol
7. unnamed reaction (rxn47433): NADPH + O2 + H+ + deoxynortryptoquialanone => H2O + NADP + tryptoquialanone
8. unnamed reaction (rxn43131): NADPH + H+ + tryptoquialanone => NADP + (4'R, 9S,9aS)-1-hydroxy-4'-(2-[(1S)-1-hydroxyethyl]-4-oxo-3,4-dihydroquinazolin-3-yl)-2,2-dimethyl-1,2,3,9a-tetrahydrospiro9imidazolidino(1,2-a] indole-9,2'-oxolane]-3,5'-dione. dG'0 -18.5 +/- 1.7 kcal/mol (dGPredictor)
9. unnamed reaction (rxn46058): Acetyl-CoA + (4'R, 9S,9aS)-1-hydroxy-4'-(2-[(1S)-1-hydroxyethyl]-4-oxo-3,4-dihydroquinazolin-3-yl)-2,2-dimethyl-1,2,3,9a-tetrahydrospiro9imidazolidino(1,2-a] indole-9,2'-oxolane]-3,5'-dione => CoA + tryptoquialanine

Classes: Alkaloid Biosynthesis; Nitrogen-Containing Secondary Compound Biosynthesis; Secondary Metabolite Biosynthesis